Pathway figure: BAFFR-induced intracellular signaling
Paper: BAFF and BAFF-Receptor in B Cell Selection and Survival. Cristian R. Smulski, et al. Front Immunol. 2018;9:2285. PMC6186824, Figure 2
Text mining of the figure suggests these Homo sapiens genes: BCR, CD19, BTK, PLCG2, BLNK, TRAF2, TRAF3, MTOR, RELB, SKP2, ELK1, EIF4E, SYK

Caption: BAFFR-induced intracellular signaling. Without BAFF, NIK is complexed to TRAF3 and degraded in the proteasome. BAFF binding to BAFFR recruits TRAF3 to BAFFR and stabilizes NIK while TRAF3 is degraded by the proteasome. NIK activates the non-canonical NF-κB2 signaling pathway and allows nuclear translocation of NF-κB2 p52/relB heterodimers. BAFF binding also activates the PI3K pathway, which shares common components with BCR signaling. The exact mechanisms leading to PI3K activation are still not understood.
